FRG2B (Homo sapiens): relations recorded in Comparative Toxicogenomics Database

FRG2B is affected by N(alpha)-methyl-L-tryptophan [PMID 31054353]; aldehyde [PMID 25014914]; benzo[a]pyrene [PMID 27901495]; butanal [PMID 26079696]; cadmium atom [PMID 24376830]; methylisothiazolinone [PMID 31629900]; pentanal [PMID 26079696]; propanal [PMID 26079696]; urethane [PMID 28818685].